Pathway figure: Effect of amino acids and their derivatives on T cell signaling
Paper: Control of T-Cell Activation and Signaling by Amino-Acid Catabolizing Enzymes. Flavia Castellano, et al. Front Cell Dev Biol. 2020;8:613416. PMC7773816, F3
Automatic matches of the figure's words to Homo sapiens gene names (unchecked): LAT, LCK, ZAP70, MYC, ATF4

Caption: Effect of amino acids and their derivatives on T cell signaling. A simplified scheme of the signaling events downstream of the TCR and costimulation or IL-2R signaling is provided. Early signaling (involving the successive recruitment and activation of the tyrosine kinases Lck and ZAP70) leads to the phosphorylation of the membrane-anchored linker for activation of T cells (LAT) adaptor, which represents a crucial signaling node. SLP76 and GADs are involved in pathways important for the reorganization of the actin cytoskeleton. The phospholipase C γ (PLCγ) degrades the lipid phosphatidylinositol biphosphate (PIP2) to produce diacyl-glycerol (DAG) and inositol triphosphate (IP3), two major signaling intermediates, which drive three distinct late signaling pathways, involving calcium mobilization, protein kinase Cθ (PKCθ) activation and RAS activation, respectively. These three signaling pathways lead to the activation and nuclear translocation of the transcription factors NFAT, NFκB, and AP1. PIP2 can also be degraded by the phosphatidylinositol 3 kinase (PI3K) to produce phosphatidylinositol triphosphate (PIP3) which recruits AKT. PI3K is activated downstream of TCR signaling effectors, including RAS, but also by costimulatory molecules, such as CD28 and the signaling chains of the IL-2 receptor. AKT drives one of the signaling pathways leading to the activation of the mammalian target of rapamycin complex 1 (mTORC1). mTORC1 controls the initiation of protein synthesis and is central to the anabolic switch of activated T cells. High mTORC1 activity is linked to an increased effector (Eff) differentiation of CD4+ and CD8+ T cell and a decreased differentiation of Tregs and memory (Mem) T cells. Amino acids and some of the toxic metabolites produced by amino acid-catabolizing enzymes (NO, H2O2, and Kyn) can affect some of the early or late steps of the TCR signaling pathways. The effects mediated by amino-acid catabolizing enzyme production of these catabolites are depicted; in addition, some effects attributed to the monoamines 5-HT and melatonin are represented. NO, H2O2, and a decrease in the amino acid level lead to defects in early TCR signaling, in particular by diminishing CD3ζ expression. IDO activity, potentially through Kyn production, eNOS through NO production modify signaling pathways driving actin polymerization. High amino acids levels participate to activating the mTORC1 pathway, whereas low amino acid levels lead to the accumulation of empty tRNAs which are sensed by the stress kinase GCN2. GCN2 diminishes the general protein synthesis but favors the synthesis of a small set of proteins, such as activating transcription factor 4 (ATF4). ATF4 induces the transcription of genes involved in autophagy and response to cellular stress, including C/EBP Homologous Protein (CHOP). The kinases mTORC1 and GNC2 have opposite effects on the differentiation of Th1, Th17, and regulatory T cells.
